Curated chemical-gene interactions, Comparative Toxicogenomics Database
Organism: Rattus norvegicus

Interactions in context:
- [the compound co-treated with Fluorouracil] results in decreased expression of CD44 (PMID 12364819)

Compound: gimeracil (MeSH C104201)
